NADP+ + 5,6-Dihydro-uracil = NADPH + Uracil ( Pyrimidine Nucleotides and Nucleosides metabolism )

Organism: Homo sapiens
Source: INOH (Pathway Commons 12) MI0036716

Steps:

Step 1: Oxidation/reduction
Equation: Uracil + NADPH <=> NADP+ + 5,6-Dihydro-uracil
Compartment: cell
Catalyst: DPYD
Follows, from another pathway: 5,6-Dihydro-uracil + H2O = Ureido-propanoic acid ( Pyrimidine Nucleotides and Nucleosides metabolism ); Uridine + Orthophosphate = Uracil + D-Ribose 1-phosphate ( Pyrimidine Nucleotides and Nucleosides metabolism ); Deoxy-uridine + Orthophosphate = 2-Deoxy-D-ribose 1-phosphate + Uracil ( Pyrimidine Nucleotides and Nucleosides metabolism )

Participating genes (1): DPYD